MNXR205593: reaction in the MetaNetX namespace

Reaction: 1-phosphatidyl-1D-myo-inositol 3,5-bisphosphate(5-) + phosphate = Phosphatidylinositol-3,4,5-trisphosphate + H2O
Not balanced or not checked.
Compounds:
- 1-phosphatidyl-1D-myo-inositol 3,5-bisphosphate(5-) (MNXM1564051; vmhM:pail35p_hs), C11H14O19P3*2, charge -5, SMILES [*]C(=O)OC[C@H](COP(=O)([O-])O[C@@H]1[C@H](O)[C@H](OP(=O)([O-])[O-])[C@@H](O)[C@H](OP(=O)([O-])[O-])[C@H]1O)OC([*])=O
- phosphate (MNXM9; chebi:43474), HO4P, charge -2, SMILES [H]OP(=O)([O-])[O-]
- Phosphatidylinositol-3,4,5-trisphosphate (MNXM726368; hmdb:HMDB0004249), C12H24O22P4, charge 0, SMILES CC(=O)OC(COP(=O)(O)O[C@H]1[C@H](O)[C@@H](OP(=O)(O)O)[C@H](OP(=O)(O)O)[C@@H](OP(=O)(O)O)[C@H]1O)OC(C)=O
- H2O (WATER; mnx:WATER), H2O, charge 0, SMILES [H]O[H]

The same reaction in each source database:
- VMH HMR_6558: Water + 1-phosphatidyl-1D-myo-inositol 3,4,5-trisphosphate(7-) => hydrogenphosphate + 1-phosphatidyl-1D-myo-inositol 3,5-bisphosphate(5-)
- VMH RE3268R: Water + 1-phosphatidyl-1D-myo-inositol 3,4,5-trisphosphate(7-) => hydrogenphosphate + 1-phosphatidyl-1D-myo-inositol 3,5-bisphosphate(5-)
